EC 2.5.1.78: 6,7-dimethyl-8-ribityllumazine synthase (part 2 of 2)

Other names: lumazine synthase
Class: Transferases (EC 2.-.-.-) > Transferring alkyl or aryl groups, other than methyl groups (EC 2.5.-.-) > Transferring alkyl or aryl groups, other than methyl groups (EC 2.5.1.-)
Reaction catalysed:
- (2S)-2-hydroxy-3-oxobutyl phosphate + 5-amino-6-(D-ribitylamino)uracil = 6,7-dimethyl-8-(1-D-ribityl)lumazine + phosphate + 2 H2O + H(+)
Rhea reactions: (2S)-2-hydroxy-3-oxobutyl phosphate + 5-amino-6-(D-ribitylamino)uracil = 6,7-dimethyl-8-(1-D-ribityl)lumazine + phosphate + 2 H2O + H(+) (RHEA:26152)
Comments:
- Involved in riboflavin biosynthesis.
Pathways recorded on its proteins:
- Cofactor biosynthesis; riboflavin biosynthesis; riboflavin from 2-hydroxy-3-oxobutyl phosphate and 5-amino-6-(D-ribitylamino)uracil (616)

- Metallosphaera sedula (strain ATCC 51363 / DSM 5348 / JCM 9185 / NBRC 15509 / TH2): ribH (A4YCS3)
- Methanobrevibacter smithii (strain ATCC 35061 / DSM 861 / OCM 144 / PS): ribH (A5UMS3)
- Methanocaldococcus jannaschii (strain ATCC 43067 / DSM 2661 / JAL-1 / JCM 10045 / NBRC 100440) (Methanococcus jannaschii): ribH (Q57751)
- Methanococcus aeolicus (strain ATCC BAA-1280 / DSM 17508 / OCM 812 / Nankai-3): ribH (A6UTD8)
- Methanococcus maripaludis (strain C5 / ATCC BAA-1333): ribH (A4G0E3)
- Methanococcus maripaludis (strain C6 / ATCC BAA-1332): ribH (A9A8P1)
- Methanococcus maripaludis (strain C7 / ATCC BAA-1331): ribH (A6VI37)
- Methanococcus maripaludis (strain DSM 14266 / JCM 13030 / NBRC 101832 / S2 / LL): ribH (P61730)
- Methanococcus vannielii (strain ATCC 35089 / DSM 1224 / JCM 13029 / OCM 148 / SB): ribH (A6UR43)
- Methanocorpusculum labreanum (strain ATCC 43576 / DSM 4855 / Z): ribH (A2SQG5)
- Methanoculleus marisnigri (strain ATCC 35101 / DSM 1498 / JR1): ribH (A3CRJ3)
- Methanopyrus kandleri (strain AV19 / DSM 6324 / JCM 9639 / NBRC 100938): ribH (Q8TYL5)
- Methanosarcina acetivorans (strain ATCC 35395 / DSM 2834 / JCM 12185 / C2A): ribH (Q8TPT7)
- Methanosarcina barkeri (strain Fusaro / DSM 804): ribH (Q46AS9)
- Methanosarcina mazei (strain ATCC BAA-159 / DSM 3647 / Goe1 / Go1 / JCM 11833 / OCM 88) (Methanosarcina frisia): ribH (Q8Q093)
- Methanothermobacter thermautotrophicus (strain ATCC 29096 / DSM 1053 / JCM 10044 / NBRC 100330 / Delta H) (Methanobacterium thermoautotrophicum): ribH (O27443)
- Methylibium petroleiphilum (strain ATCC BAA-1232 / LMG 22953 / PM1): ribH (A2SK12)
- Methylobacillus flagellatus (strain ATCC 51484 / DSM 6875 / VKM B-1610 / KT): ribH (Q1H425)
- Methylobacterium nodulans (strain LMG 21967 / CNCM I-2342 / ORS 2060): ribH (B8IPI3)
- Methylobacterium radiotolerans (strain ATCC 27329 / DSM 1819 / JCM 2831 / NBRC 15690 / NCIMB 10815 / 0-1): ribH (B1LZB2)
- Methylobacterium sp. (strain 4-46): ribH (B0UHS5)
- Methylocella silvestris (strain DSM 15510 / CIP 108128 / LMG 27833 / NCIMB 13906 / BL2): ribH (B8ENB9)
- Methylorubrum extorquens (strain CM4 / NCIMB 13688) (Methylobacterium extorquens): ribH (B7KUS7)
- Methylorubrum extorquens (strain PA1) (Methylobacterium extorquens): ribH (A9VYV8)
- Methylorubrum populi (strain ATCC BAA-705 / NCIMB 13946 / BJ001) (Methylobacterium populi): ribH (B1ZJM3)
- Micrococcus luteus (strain ATCC 4698 / DSM 20030 / JCM 1464 / CCM 169 / CCUG 5858 / IAM 1056 / NBRC 3333 / NCIMB 9278 / NCTC 2665 / VKM Ac-2230) (Micrococcus lysodeikticus): ribH (C5CBJ8)
- Microcystis aeruginosa (strain NIES-843 / IAM M-2473): ribH (B0JLM0)
- Moorella thermoacetica (strain ATCC 39073 / JCM 9320): ribH (Q2RK04)
- Mycobacterium avium (strain 104): ribH (A0QI08)
- Mycobacterium bovis (strain ATCC BAA-935 / AF2122/97): ribH (P66035)
- Mycobacterium leprae (strain Br4923): ribH (B8ZUN3)
- Mycobacterium leprae (strain TN): ribH (Q9CCP3)
- Mycobacterium marinum (strain ATCC BAA-535 / M): ribH (B2HP68)
- Mycobacterium sp. (strain JLS): ribH (A3PZ89)
- Mycobacterium sp. (strain KMS): ribH (A1UFM8)
- Mycobacterium sp. (strain MCS): ribH (Q1B9D5)
- Mycobacterium tuberculosis (strain ATCC 25618 / H37Rv): ribH (P9WHE9)
- Mycobacterium tuberculosis (strain CDC 1551 / Oshkosh): ribH (P9WHE8)
- Mycobacterium ulcerans (strain Agy99): ribH (A0PPL7)
- Mycobacteroides abscessus (strain ATCC 19977 / DSM 44196 / CCUG 20993 / CIP 104536 / JCM 13569 / NCTC 13031 / TMC 1543 / L948) (Mycobacterium abscessus): ribH (B1MCA3)
- Mycolicibacterium gilvum (strain PYR-GCK) (Mycobacterium gilvum (strain PYR-GCK)): ribH (A4TC12)
- Mycolicibacterium paratuberculosis (strain ATCC BAA-968 / K-10) (Mycobacterium paratuberculosis): ribH (P61725)
- Mycolicibacterium vanbaalenii (strain DSM 7251 / JCM 13017 / BCRC 16820 / KCTC 9966 / NRRL B-24157 / PYR-1) (Mycobacterium vanbaalenii): ribH (A1T8K2)
- Myxococcus xanthus (strain DK1622): ribH (Q1D349)
- Nautilia profundicola (strain ATCC BAA-1463 / DSM 18972 / AmH): ribH (B9L729)
- Neisseria gonorrhoeae (strain ATCC 700825 / FA 1090): ribH (Q5F9X9)
- Neisseria gonorrhoeae (strain NCCP11945): ribH (B4RJT4)
- Neisseria meningitidis serogroup A / serotype 4A (strain DSM 15465 / Z2491): ribH (P66036)
- Neisseria meningitidis serogroup B (strain ATCC BAA-335 / MC58): ribH (P66037)
- Neisseria meningitidis serogroup C (strain 053442): ribH (A9M2W8)
- Neisseria meningitidis serogroup C / serotype 2a (strain ATCC 700532 / DSM 15464 / FAM18): ribH (A1KSU7)
- Nitratidesulfovibrio vulgaris (strain ATCC 29579 / DSM 644 / CCUG 34227 / NCIMB 8303 / VKM B-1760 / Hildenborough) (Desulfovibrio vulgaris): ribH (P61940)
- Nitratidesulfovibrio vulgaris (strain DP4) (Desulfovibrio vulgaris): ribH (A1VEL0)
- Nitratidesulfovibrio vulgaris (strain DSM 19637 / Miyazaki F) (Desulfovibrio vulgaris): ribH (B8DJF2)
- Nitratiruptor sp. (strain SB155-2): ribH (A6Q4R0)
- Nitrobacter hamburgensis (strain DSM 10229 / NCIMB 13809 / X14): ribH (Q1QMB5)
- Nitrobacter winogradskyi (strain ATCC 25391 / DSM 10237 / CIP 104748 / NCIMB 11846 / Nb-255): ribH (Q3SRV7)
- Nitrosomonas europaea (strain ATCC 19718 / CIP 103999 / KCTC 2705 / NBRC 14298): ribH (Q82S08)
- Nitrosomonas eutropha (strain DSM 101675 / C91 / Nm57): ribH (Q0AD61)
- Nitrosospira multiformis (strain ATCC 25196 / NCIMB 11849 / C 71): ribH (Q2YD51)
- Nocardioides sp. (strain ATCC BAA-499 / JS614): ribH (A1SJG9)
- Nostoc sp. (strain PCC 7120 / SAG 25.82 / UTEX 2576): ribH (Q8YQ43)
- Novosphingobium aromaticivorans (strain ATCC 700278 / DSM 12444 / CCUG 56034 / CIP 105152 / NBRC 16084 / F199): ribH (Q2G669)
- Oceanobacillus iheyensis (strain DSM 14371 / CIP 107618 / JCM 11309 / KCTC 3954 / HTE831): ribH (Q8ELL1)
- Oleidesulfovibrio alaskensis (strain ATCC BAA-1058 / DSM 17464 / G20) (Desulfovibrio alaskensis): ribH (Q30YL2)
- Paenarthrobacter aurescens (strain TC1): ribH (A1R5R8)
- Parabacteroides distasonis (strain ATCC 8503 / DSM 20701 / CIP 104284 / JCM 5825 / NCTC 11152): ribH (A6L8H3)
- Paraburkholderia phymatum (strain DSM 17167 / CIP 108236 / LMG 21445 / STM815) (Burkholderia phymatum): ribH (B2JED1)
- Paraburkholderia phytofirmans (strain DSM 17436 / LMG 22146 / PsJN) (Burkholderia phytofirmans): ribH (B2T6D0)
- Paraburkholderia xenovorans (strain LB400): ribH (Q13V36)
- Paracidovorax citrulli (strain AAC00-1) (Acidovorax citrulli): ribH (A1TPC1)
- Paramagnetospirillum magneticum (strain ATCC 700264 / AMB-1) (Magnetospirillum magneticum): ribH (Q2W4S6)
- Parasynechococcus marenigrum (strain WH8102): ribH (Q7UA19)
- Pasteurella multocida (strain Pm70): ribH (P57869)
- Pectobacterium atrosepticum (strain SCRI 1043 / ATCC BAA-672) (Erwinia carotovora subsp. atroseptica): ribH (Q6D848)
- Pectobacterium carotovorum subsp. carotovorum (strain PC1): ribH (C6DB33)
- Pediococcus pentosaceus (strain ATCC 25745 / CCUG 21536 / LMG 10740 / 183-1w): ribH (Q03D86)
- Pelobacter propionicus (strain DSM 2379 / NBRC 103807 / OttBd1): ribH (A1ANJ6)
- Pelodictyon phaeoclathratiforme (strain DSM 5477 / BU-1): ribH (B4SGD1)
- Pelotomaculum thermopropionicum (strain DSM 13744 / JCM 10971 / SI): ribH (A5D1C7)
- Persephonella marina (strain DSM 14350 / EX-H1): ribH (C0QT44)
- Phocaeicola vulgatus (strain ATCC 8482 / DSM 1447 / JCM 5826 / CCUG 4940 / NBRC 14291 / NCTC 11154) (Bacteroides vulgatus): ribH (A6L3K7)
- Photobacterium leiognathi: ribH (Q01994), ribH (Q93E92)
- Photobacterium phosphoreum: ribH (P51963)
- Photobacterium profundum (strain SS9): ribH (Q6LU12)
- Photorhabdus laumondii subsp. laumondii (strain DSM 15139 / CIP 105565 / TT01) (Photorhabdus luminescens subsp. laumondii): ribH (Q7N0I9)
- Picosynechococcus sp. (strain ATCC 27264 / PCC 7002 / PR-6) (Agmenellum quadruplicatum): ribH (B1XLJ1)
- Picrophilus torridus (strain ATCC 700027 / DSM 9790 / JCM 10055 / NBRC 100828 / KAW 2/3): ribH (Q6L153)
- Polaromonas naphthalenivorans (strain CJ2): ribH (A1VRD9)
- Polaromonas sp. (strain JS666 / ATCC BAA-500): ribH (Q129J1)
- Polynucleobacter asymbioticus (strain DSM 18221 / CIP 109841 / QLW-P1DMWA-1) (Polynucleobacter necessarius subsp. asymbioticus): ribH (A4SVH2)
- Polynucleobacter necessarius subsp. necessarius (strain STIR1): ribH (B1XTA7)
- Porphyromonas gingivalis (strain ATCC 33277 / DSM 20709 / CIP 103683 / JCM 12257 / NCTC 11834 / 2561): ribH (B2RJ75)
- Porphyromonas gingivalis (strain ATCC BAA-308 / W83): ribH (Q7MUR5)
- Prochlorococcus marinus (strain AS9601): ribH (A2BTM4)
- Prochlorococcus marinus (strain MIT 9211): ribH (A9BD87)
- Prochlorococcus marinus (strain MIT 9215): ribH (A8G7E8)
- Prochlorococcus marinus (strain MIT 9301): ribH (A3PFD1)
- Prochlorococcus marinus (strain MIT 9303): ribH (A2C5T7)
- Prochlorococcus marinus (strain MIT 9312): ribH (Q317Z9)
- Prochlorococcus marinus (strain MIT 9313): ribH (Q7V977)
- Prochlorococcus marinus (strain MIT 9515): ribH (A2BZ29)
- Prochlorococcus marinus (strain NATL1A): ribH (A2C5A7)
- Prochlorococcus marinus (strain NATL2A): ribH (Q46IE7)
- Prochlorococcus marinus (strain SARG / CCMP1375 / SS120): ribH (Q7V9M7)
- Prochlorococcus marinus subsp. pastoris (strain CCMP1986 / NIES-2087 / MED4): ribH (Q7UZL7)
- Prosthecochloris aestuarii (strain DSM 271 / SK 413): ribH (B4S3W8)
- Proteus mirabilis (strain HI4320): ribH (B4EU19)
- Protochlamydia amoebophila (strain UWE25): ribH (Q6MCT6)
- Pseudarthrobacter chlorophenolicus (strain ATCC 700700 / DSM 12829 / CIP 107037 / JCM 12360 / KCTC 9906 / NCIMB 13794 / A6) (Arthrobacter chlorophenolicus): ribH (B8H6T9)
- Pseudoalteromonas atlantica (strain T6c / ATCC BAA-1087): ribH (Q15W98)
- Pseudoalteromonas translucida (strain TAC 125): ribH (Q3II28)
- Pseudomonas aeruginosa (strain ATCC 15692 / DSM 22644 / CIP 104116 / JCM 14847 / LMG 12228 / 1C / PRS 101 / PAO1): ribH (Q9HWX5)
- Pseudomonas aeruginosa (strain LESB58): ribH (B7V7Q5)
- Pseudomonas aeruginosa (strain UCBPP-PA14): ribH (Q02SM0)
- Pseudomonas entomophila (strain DSM 28517 / CCUG 61470 / CECT 7985 / L48): ribH (Q1IFM0)
- Pseudomonas paraeruginosa (strain DSM 24068 / PA7) (Pseudomonas aeruginosa (strain PA7)): ribH (A6V049)
- Pseudomonas putida (strain ATCC 47054 / DSM 6125 / CFBP 8728 / NCIMB 11950 / KT2440): ribH (Q88QH6)
- Pseudomonas putida (strain ATCC 700007 / DSM 6899 / JCM 31910 / BCRC 17059 / LMG 24140 / F1): ribH (A5VXW0)
- Pseudomonas putida (strain GB-1): ribH (B0KL70)
- Pseudomonas syringae pv. tomato (strain ATCC BAA-871 / DC3000): ribH1 (Q889Q6), ribH2 (Q885J3)
- Psychromonas ingrahamii (strain DSM 17664 / CCUG 51855 / 37): ribH (A1SUU5)
- Pyricularia oryzae (strain 70-15 / ATCC MYA-4617 / FGSC 8958) (Rice blast fungus) (Magnaporthe oryzae): MGG_04626 (Q9UVT8)
- Pyrobaculum aerophilum (strain ATCC 51768 / DSM 7523 / JCM 9630 / CIP 104966 / NBRC 100827 / IM2): ribH (Q8ZTE3)
- Pyrobaculum arsenaticum (strain DSM 13514 / JCM 11321 / PZ6): ribH (A4WLK4)
- Pyrobaculum calidifontis (strain DSM 21063 / JCM 11548 / VA1): ribH (A3MX07)
- Pyrobaculum neutrophilum (strain DSM 2338 / JCM 9278 / NBRC 100436 / V24Sta) (Thermoproteus neutrophilus): ribH (B1Y9N5)
- Pyrococcus furiosus (strain ATCC 43587 / DSM 3638 / JCM 8422 / Vc1): ribH (Q8U4L8)
- Ralstonia nicotianae (strain ATCC BAA-1114 / GMI1000) (Ralstonia solanacearum): ribH (Q8Y1H8)
- Ralstonia pickettii (strain 12J): ribH (B2U7F0)
- Renibacterium salmoninarum (strain ATCC 33209 / DSM 20767 / JCM 11484 / NBRC 15589 / NCIMB 2235): ribH (A9WR65)
- Rhizobium meliloti (strain 1021) (Ensifer meliloti) (Sinorhizobium meliloti): ribH1 (Q92QU0), ribH2 (Q92NI1)
- Rhizorhabdus wittichii (strain DSM 6014 / CCUG 31198 / JCM 15750 / NBRC 105917 / EY 4224 / RW1) (Sphingomonas wittichii): ribH (A5V939)
- Rhodococcus erythropolis (Arthrobacter picolinophilus): ribH (Q53107)
- Rhodopirellula baltica (strain DSM 10527 / NCIMB 13988 / SH1): ribH (Q7UGV1)
- Rhodopseudomonas palustris (strain ATCC BAA-98 / CGA009): ribH1 (P61726), ribH2 (P61727)
- Rhodopseudomonas palustris (strain BisA53): ribH (Q07MT5)
- Ruminiclostridium cellulolyticum (strain ATCC 35319 / DSM 5812 / JCM 6584 / H10) (Clostridium cellulolyticum): ribH (B8I3K7)
- Ruthia magnifica subsp. Calyptogena magnifica: ribH (A1AWF3)
- Saccharolobus islandicus (strain L.S.2.15 / Lassen #1) (Sulfolobus islandicus): ribH (C3MR14)
- Saccharolobus islandicus (strain M.14.25 / Kamchatka #1) (Sulfolobus islandicus): ribH (C3MX02)
- Saccharolobus islandicus (strain M.16.27) (Sulfolobus islandicus): ribH (C3MZ62)
- Saccharolobus islandicus (strain M.16.4 / Kamchatka #3) (Sulfolobus islandicus): ribH (C4KIE0)
- Saccharolobus islandicus (strain Y.G.57.14 / Yellowstone #1) (Sulfolobus islandicus): ribH (C3N782)
- Saccharolobus islandicus (strain Y.N.15.51 / Yellowstone #2) (Sulfolobus islandicus): ribH (C3NGF3)
- Saccharolobus solfataricus (strain ATCC 35092 / DSM 1617 / JCM 11322 / P2) (Sulfolobus solfataricus): ribH (Q980B5)
- Saccharomyces cerevisiae (strain ATCC 204508 / S288c) (Baker's yeast): RIB4 (P50861)
- Saccharophagus degradans (strain 2-40 / ATCC 43961 / DSM 17024): ribH (Q21F19)
- Saccharopolyspora erythraea (strain ATCC 11635 / DSM 40517 / JCM 4748 / NBRC 13426 / NCIMB 8594 / NRRL 2338): ribH (A4FBK5)
- Salinibacter ruber (strain DSM 13855 / M31): ribH (Q2S3N1)
- Salinispora arenicola (strain CNS-205): ribH (A8LY39)
- Salmonella agona (strain SL483): ribH (B5EXF8)
- Salmonella choleraesuis (strain SC-B67): ribH (Q57SE7)
- Salmonella dublin (strain CT_02021853): ribH (B5FKS2)
- Salmonella enteritidis PT4 (strain P125109): ribH (B5QTG5)
- Salmonella gallinarum (strain 287/91 / NCTC 13346): ribH (B5R6R8)
- Salmonella heidelberg (strain SL476): ribH (B4T8Q8)
- Salmonella newport (strain SL254): ribH (B4SWQ9)
- Salmonella paratyphi A (strain AKU_12601): ribH (B5BDB5)
- Salmonella paratyphi A (strain ATCC 9150 / SARB42): ribH (Q5PFS8)
- Salmonella paratyphi C (strain RKS4594): ribH (C0Q7U2)
- Salmonella schwarzengrund (strain CVM19633): ribH (B4TM97)
- Salmonella typhi: ribH (P66039)
- Salmonella typhimurium (strain LT2 / SGSC1412 / ATCC 700720): ribH (P66038)
- Schizosaccharomyces pombe (strain 972 / ATCC 24843) (Fission yeast): rib4 (Q9UUB1)
- Serratia proteamaculans (strain 568): ribH (A8GAN7)
- Shewanella amazonensis (strain ATCC BAA-1098 / SB2B): ribH (A1S4C0)
- Shewanella baltica (strain OS155 / ATCC BAA-1091): ribH (A3D7C5)
- Shewanella baltica (strain OS185): ribH (A6WR47)
- Shewanella baltica (strain OS195): ribH (A9KYJ1)
- Shewanella baltica (strain OS223): ribH (B8E6W6)
- Shewanella denitrificans (strain OS217 / ATCC BAA-1090 / DSM 15013): ribH (Q12Q43)
- Shewanella frigidimarina (strain NCIMB 400): ribH (Q086C4)
- Shewanella halifaxensis (strain HAW-EB4): ribH (B0TJZ0)
- Shewanella loihica (strain ATCC BAA-1088 / PV-4): ribH (A3QC62)
- Shewanella oneidensis (strain ATCC 700550 / JCM 31522 / CIP 106686 / LMG 19005 / NCIMB 14063 / MR-1): ribH (Q8EBP3)
- Shewanella pealeana (strain ATCC 700345 / ANG-SQ1): ribH (A8H1Q5)
- Shewanella piezotolerans (strain WP3 / JCM 13877): ribH (B8CJN2)
- Shewanella putrefaciens (strain CN-32 / ATCC BAA-453): ribH (A4Y961)
- Shewanella sediminis (strain HAW-EB3): ribH (A8FSR4)
- Shewanella sp. (strain MR-4): ribH (Q0HL88)
- Shewanella sp. (strain MR-7): ribH (Q0HXJ1)
- Shewanella sp. (strain W3-18-1): ribH (A1RHD5)
- Shewanella woodyi (strain ATCC 51908 / MS32): ribH (B1KJK4)
- Shigella boydii serotype 18 (strain CDC 3083-94 / BS512): ribH (B2U4L8)
- Shigella boydii serotype 4 (strain Sb227): ribH (Q325I6)
- Shigella dysenteriae serotype 1 (strain Sd197): ribH (Q32JG9)
- Shigella flexneri: ribH (P61718)
- Shigella sonnei (strain Ss046): ribH (Q3Z4Z4)
- Shouchella clausii (strain KSM-K16) (Alkalihalobacillus clausii): ribH (Q5WH07)
- Sodalis glossinidius (strain morsitans): ribH (Q2NV98)
- Solibacter usitatus (strain Ellin6076): ribH (Q01T71)
- Solidesulfovibrio magneticus (strain ATCC 700980 / DSM 13731 / RS-1) (Desulfovibrio magneticus): ribH (C4XHY9)
- Sphingopyxis alaskensis (strain DSM 13593 / LMG 18877 / RB2256) (Sphingomonas alaskensis): ribH (Q1GNT5)
- Spinacia oleracea (Spinach): Q9XH32
- Staphylococcus aureus: ribH (P0C600)
- Staphylococcus aureus (strain COL): ribH (Q5HF08)
- Staphylococcus aureus (strain JH1): ribH (A6U2N1)
- Staphylococcus aureus (strain JH9): ribH (A5ITT7)
- Staphylococcus aureus (strain MRSA252): ribH (Q6GFT6)
- Staphylococcus aureus (strain MSSA476): ribH (Q6G8G2)
- Staphylococcus aureus (strain MW2): ribH (P61597)
- Staphylococcus aureus (strain Mu3 / ATCC 700698): ribH (A7X3K7)
- Staphylococcus aureus (strain Mu50 / ATCC 700699): ribH (P61595)
- Staphylococcus aureus (strain N315): ribH (P99141)
- Staphylococcus aureus (strain NCTC 8325 / PS 47): ribH (Q2FXG2)
- Staphylococcus aureus (strain Newman): ribH (A6QHU9)
- Staphylococcus aureus (strain USA300 / TCH1516): ribH (A8Z4J3)
- Staphylococcus aureus (strain USA300): ribH (Q2FFX3)
- Staphylococcus aureus (strain bovine RF122 / ET3-1): ribH (Q2YTM0)
- Staphylococcus carnosus (strain TM300): ribH (B9DN29)
- Staphylococcus epidermidis (strain ATCC 12228 / FDA PCI 1200): ribH (Q8CNU3)
- Staphylococcus epidermidis (strain ATCC 35984 / DSM 28319 / BCRC 17069 / CCUG 31568 / BM 3577 / RP62A): ribH (Q5HNE4)
- Staphylococcus haemolyticus (strain JCSC1435): ribH (Q4L7B0)
- Staphylococcus saprophyticus subsp. saprophyticus (strain ATCC 15305 / DSM 20229 / NCIMB 8711 / NCTC 7292 / S-41): ribH (Q49YJ6)
- Staphylothermus marinus (strain ATCC 43588 / DSM 3639 / JCM 9404 / F1): ribH (A3DLT5)
- Stenotrophomonas maltophilia (strain K279a): ribH (B2FNL3)
- Stenotrophomonas maltophilia (strain R551-3): ribH (B4SJC0)
- Streptococcus agalactiae serotype III (strain NEM316): ribH (Q8E657)
- Streptococcus agalactiae serotype Ia (strain ATCC 27591 / A909 / CDC SS700): ribH (Q3K1V6)
- Streptococcus agalactiae serotype V (strain ATCC BAA-611 / 2603 V/R): ribH (Q8E0I2)
- Streptococcus pneumoniae (strain 70585): ribH (C1CAI5)
- Streptococcus pneumoniae (strain ATCC 700669 / Spain 23F-1): ribH (B8ZKD0)
- Streptococcus pneumoniae (strain ATCC BAA-255 / R6): ribH (P66041)
- Streptococcus pneumoniae (strain CGSP14): ribH (B2IS11)
- Streptococcus pneumoniae (strain Hungary19A-6): ribH (B1I8F3)
- Streptococcus pneumoniae (strain JJA): ribH (C1CBX9)
- Streptococcus pneumoniae (strain P1031): ribH (C1CI69)
- Streptococcus pneumoniae (strain Taiwan19F-14): ribH (C1CP44)
- Streptococcus pneumoniae serotype 19F (strain G54): ribH (B5E6C6)
- Streptococcus pneumoniae serotype 2 (strain D39 / NCTC 7466): ribH (Q04MR3)
- Streptococcus pneumoniae serotype 4 (strain ATCC BAA-334 / TIGR4): ribH (P66040)
- Streptomyces avermitilis (strain ATCC 31267 / DSM 46492 / JCM 5070 / NBRC 14893 / NCIMB 12804 / NRRL 8165 / MA-4680): ribH (Q827L9)
- Streptomyces coelicolor (strain ATCC BAA-471 / A3(2) / M145): ribH (Q9EWJ9)
- Streptomyces griseus subsp. griseus (strain JCM 4626 / CBS 651.72 / NBRC 13350 / KCC S-0626 / ISP 5235): ribH (B1W4A5)
- Stutzerimonas stutzeri (strain A1501) (Pseudomonas stutzeri): ribH (A4VHT4)
- Sulfolobus acidocaldarius (strain ATCC 33909 / DSM 639 / JCM 8929 / NBRC 15157 / NCIMB 11770): ribH (Q4JAJ2)
- Sulfurihydrogenibium sp. (strain YO3AOP1): ribH (B2VAC3)
- Sulfurimonas denitrificans (strain ATCC 33889 / DSM 1251) (Thiomicrospira denitrificans (strain ATCC 33889 / DSM 1251)): ribH (Q30TJ8)
- Sulfurisphaera tokodaii (strain DSM 16993 / JCM 10545 / NBRC 100140 / 7) (Sulfolobus tokodaii): ribH (Q975M5)
- Sulfurospirillum multivorans (Dehalospirillum multivorans): ribH (O68250)
- Sulfurovum sp. (strain NBC37-1): ribH (A6QBK7)
- Synechococcus elongatus (strain ATCC 33912 / PCC 7942 / FACHB-805) (Anacystis nidulans R2): ribH (Q31KZ5)
- Synechococcus sp. (strain ATCC 27144 / PCC 6301 / SAUG 1402/1) (Anacystis nidulans): ribH (Q5N0X6)
- Synechococcus sp. (strain CC9311): ribH (Q0IE03)
- Synechococcus sp. (strain CC9605): ribH (Q3ANH6)
- Synechococcus sp. (strain CC9902): ribH (Q3B0Q0)
- Synechococcus sp. (strain RCC307): ribH (A5GQ24)
- Synechococcus sp. (strain WH7803): ribH (A5GHU9)
- Synechocystis sp. (strain ATCC 27184 / PCC 6803 / Kazusa): ribH (P73527)
- Syntrophobacter fumaroxidans (strain DSM 10017 / MPOB): ribH (A0LI20)
- Syntrophotalea carbinolica (strain DSM 2380 / NBRC 103641 / GraBd1) (Pelobacter carbinolicus): ribH (Q3A4L3)
- Syntrophus aciditrophicus (strain SB): ribH (Q2LQN1)
- Teredinibacter turnerae (strain ATCC 39867 / T7901): ribH (C5BS85)
- Thermoanaerobacter pseudethanolicus (strain ATCC 33223 / 39E) (Clostridium thermohydrosulfuricum): ribH (B0KAI3)
- Thermoanaerobacter sp. (strain X514): ribH (B0K0Z0)
- Thermobifida fusca (strain YX): ribH (Q47QZ8)
- Thermococcus gammatolerans (strain DSM 15229 / JCM 11827 / EJ3): ribH (C5A697)
- Thermococcus kodakarensis (strain ATCC BAA-918 / JCM 12380 / KOD1) (Pyrococcus kodakaraensis (strain KOD1)): ribH (Q5JD31)
- Thermococcus onnurineus (strain NA1): ribH (B6YUQ8)
- Thermodesulfovibrio yellowstonii (strain ATCC 51303 / DSM 11347 / YP87): ribH (B5YHQ1)
- Thermosynechococcus vestitus (strain NIES-2133 / IAM M-273 / BP-1): ribH (Q8DMP4)
- Thermotoga maritima (strain ATCC 43589 / DSM 3109 / JCM 10099 / NBRC 100826 / MSB8): ribH (Q9X2E5)
- Thermotoga neapolitana (strain ATCC 49049 / DSM 4359 / NBRC 107923 / NS-E): ribH (B9K7K0)
- Thermotoga petrophila (strain ATCC BAA-488 / DSM 13995 / JCM 10881 / RKU-1): ribH (A5ILQ1)
- Thermotoga sp. (strain RQ2): ribH (B1LAJ8)
- Thermus thermophilus (strain ATCC 27634 / DSM 579 / HB8): ribH (Q5SLF7)
- Thermus thermophilus (strain ATCC BAA-163 / DSM 7039 / HB27): ribH (P61728)
- Thiobacillus denitrificans (strain ATCC 25259 / T1): ribH (Q3SGU9)
- Tolumonas auensis (strain DSM 9187 / NBRC 110442 / TA 4): ribH (C4LAE1)
- Trichlorobacter lovleyi (strain ATCC BAA-1151 / DSM 17278 / SZ) (Geobacter lovleyi): ribH (B3E758)
- Trichormus variabilis (strain ATCC 29413 / PCC 7937) (Anabaena variabilis): ribH (Q3MCG0)
- Tropheryma whipplei (strain TW08/27) (Whipple's bacillus): ribH (Q83HB9)
- Tropheryma whipplei (strain Twist) (Whipple's bacillus): ribH (Q83FM6)
- Verminephrobacter eiseniae (strain EF01-2): ribH (A1WS77)
- Vesicomyosocius okutanii subsp. Calyptogena okutanii (strain HA): ribH (A5CWS3)
- Vibrio campbellii (strain ATCC BAA-1116): ribH (A7MWU0)
- Vibrio cholerae serotype O1 (strain ATCC 39315 / El Tor Inaba N16961): ribH (Q9KPU4)
- Vibrio parahaemolyticus serotype O3:K6 (strain RIMD 2210633): ribH (Q87RU4)
- Vibrio vulnificus (strain CMCP6): ribH (Q8DF99)
- Vibrio vulnificus (strain YJ016): ribH (Q7MN53)
- Wigglesworthia glossinidia brevipalpis: ribH (Q8D291)
- Wolbachia pipientis subsp. Culex pipiens (strain wPip): ribH (B3CL66)
- Wolbachia pipientis wMel: ribH (P61729)
- Wolbachia sp. subsp. Brugia malayi (strain TRS): ribH (Q5GT94)
- Wolbachia sp. subsp. Drosophila simulans (strain wRi): ribH (C0R5L5)
- Wolinella succinogenes (strain ATCC 29543 / DSM 1740 / CCUG 13145 / JCM 31913 / LMG 7466 / NCTC 11488 / FDC 602W) (Vibrio succinogenes): ribH (Q7MAF0)
- Xanthobacter versatilis: ribH (A7INA7)
- Xanthomonas campestris pv. campestris (strain 8004): ribH (Q4UQU3)
- Xanthomonas campestris pv. campestris (strain ATCC 33913 / DSM 3586 / NCPPB 528 / LMG 568 / P 25): ribH (Q8PCM7)
- Xanthomonas campestris pv. campestris (strain B100): ribH (B0RVD2)
- Xanthomonas citri pv. citri (strain 306): ribH (Q8PPD6)
- Xanthomonas euvesicatoria pv. vesicatoria (strain 85-10) (Xanthomonas campestris pv. vesicatoria): ribH (Q3BXI0)
- Xanthomonas oryzae pv. oryzae (strain MAFF 311018): ribH (Q2NZ91)
- Xanthomonas oryzae pv. oryzae (strain PXO99A): ribH (B2SNW4)
- Xylella fastidiosa (strain 9a5c): ribH (Q9PES4)
- Xylella fastidiosa (strain M12): ribH (B0U4K3)
- Xylella fastidiosa (strain M23): ribH (B2I8Q5)
- Xylella fastidiosa (strain Temecula1 / ATCC 700964): ribH (Q87AS7)
- Yersinia enterocolitica serotype O:8 / biotype 1B (strain NCTC 13174 / 8081): ribH (A1JNS3)
- Yersinia pestis: ribH (Q8ZC41)
- Yersinia pestis (strain Pestoides F): ribH (A4TPG7)
- Yersinia pestis bv. Antiqua (strain Angola): ribH (A9R2J8)
- Yersinia pestis bv. Antiqua (strain Antiqua): ribH (Q1C4I4)
- Yersinia pestis bv. Antiqua (strain Nepal516): ribH (Q1CL92)
- Yersinia pseudotuberculosis serotype I (strain IP32953): ribH (Q66DV8)
- Yersinia pseudotuberculosis serotype IB (strain PB1/+): ribH (B2K6T3)
- Yersinia pseudotuberculosis serotype O:1b (strain IP 31758): ribH (A7FLE8)
- Yersinia pseudotuberculosis serotype O:3 (strain YPIII): ribH (B1JIE2)
- Zymomonas mobilis subsp. mobilis (strain ATCC 31821 / ZM4 / CP4): ribH (Q5NQA8)
